YARS2
Organism: Homo sapiens

Complexes listed under this subunit:
1. YARS2 x2 [PDB; PDB:2pid, PDB:3zxi]